Glucohirsutin (cpd17458) in ModelSEED biochemistry

formula C16H30NO10S3, charge -1; SMILES CS(=O)CCCCCCCC/C(=N/OS(=O)(=O)[O-])S[C@@H]1O[C@H](CO)[C@@H](O)[C@H](O)[C@H]1O; InChIKey GPMDJOOLATZDQL-OTNWBXTQSA-M

Synonyms: 8-(methylsulfinyl)octyl-glucosinolate; 8-Methylsulfinyloctyl glucosinolate; 8-methylsulfinyloctyl glucosinolate; beta-D-glucopyranose, 1-thio-, 1-[9-(methylsulfinyl)-N-(sulfooxy)nonanimidate]; glucopyranose, 1-thio-, 1-[9-(methylsulfinyl)nonanohydroximate] NO-(hydrogen sulfate), beta-D-

KEGG C17271; MetaCyc CPDQT-299

Formed in:
- 8-Methylthiooctyl glucosinolate <=> Glucohirsutin (rxn27064)
- NADPH + O2 + H+ + 8-Methylthiooctyl glucosinolate => H2O + NADP + Glucohirsutin (rxn44557)